Recon 2: Pentose phosphate pathway
Organism: Homo sapiens
39 reactions and 22 genes.

- H+ + NADPH + L-arabinose → NADP+ + L-arabinitol in the cytosol. arabinose reductase (EC 1.1.1.21), encoded by (AKR1A1) or (AKR7A2) or (AKR1A1) or (AKR1B1). PMID 12071861, 12359133, 15234337, 9823300.
- NAD+ + L-arabinitol ⇌ H+ + NADH + L-xylulose in the cytosol. L-arabinitol 4-dehydrogenase (EC 1.1.1.12), no gene assigned. PMID 12359133, 13922173, 15234337.
- H+ + 3-dehydro-L-gulonate ⇌ CO2 + L-xylulose in the cytosol. dehydro-L-gulonate decarboxylase (EC 4.1.1.34), no gene assigned. PMID 6821187.
- H+ + NADPH + L-xylulose ⇌ NADP+ + xylitol in the cytosol. xylulose reductase (EC 1.1.1.10), encoded by DCXR. PMID 11882650, 6821187.
- NAD+ + xylitol ⇌ H+ + NADH + D-xylulose in the cytosol. xylitol dehydrogenase (D-xyulose-forming) (EC 1.1.1.9), no gene assigned. PMID 6821187.
- ATP + D-xylulose → ADP + H+ + D-xylulose 5-phosphate(2-) in the cytosol. xylulokinase (EC 2.7.1.17), encoded by XYLB.
- D-ribulose 5-phosphate(2-) ⇌ D-xylulose 5-phosphate(2-) in the cytosol. ribulose 5-phosphate 3-epimerase (EC 5.1.3.1), encoded by (RPE) or (RPE).
- alpha-D-Ribose 5-phosphate + D-xylulose 5-phosphate(2-) ⇌ Glyceraldehyde 3-phosphate + Sedoheptulose 7-phosphate in the cytosol. transketolase (EC 2.2.1.1), encoded by (TKT) or (TKTL2) or (TKTL1). SMP Two reactions for transketolase: TKT1 and TKT2
- Glyceraldehyde 3-phosphate + Sedoheptulose 7-phosphate ⇌ D-Fructose 6-phosphate + D-Erythrose 4-phosphate in the cytosol. transaldolase (EC 2.2.1.2), encoded by TALDO1.
- D-xylulose 5-phosphate(2-) + D-Erythrose 4-phosphate ⇌ Glyceraldehyde 3-phosphate + D-Fructose 6-phosphate in the cytosol. transketolase (EC 2.2.1.1), encoded by (TKT) or (TKTL2) or (TKTL1). SMP Two reactions for transketolase: TKT1 and TKT2
- 2 D-ribulose 5-phosphate(2-) ⇌ 2 D-xylulose 5-phosphate(2-) in the cytosol. ribulose 5-phosphate 3-epimerase (EC 5.1.3.1), encoded by (RPE) or (RPE). PMID 4382012, 13575411. coefficient changed to 2
- NAD+ + xylitol ⇌ H+ + NADH + L-xylulose in the cytosol. xylitol:NAD oxidoreductase Pentose and glucuronate interconversions EC:1.1.1.15, no gene assigned. PMID 13373783.
- ATP + 2-deoxy-D-ribose → ADP + H+ + 2-deoxy-D-ribose 5-phosphate(2-) in the cytosol. Deoxyribokinase (EC 2.7.1.15), encoded by RBKS. PMID 9693094.
- 2-deoxy-D-ribose 5-phosphate(2-) → acetaldehyde + Glyceraldehyde 3-phosphate in the cytosol. deoxyribose-phosphate aldolase (EC 4.1.2.4), encoded by DERA.
- 2-Deoxy-D-ribose 1-phosphate ⇌ 2-deoxy-D-ribose 5-phosphate(2-) in the cytosol. 2-Deoxy-D-ribose 1-phosphate 1,5-phosphomutase Pentose phosphate pathway EC:5.4.2.7, encoded by PGM2. PMID 3023765.
- NAD+ + D-Glucose 6-phosphate ⇌ H+ + NADH + 6-phospho-D-glucono-1,5-lactone in the endoplasmic reticulum. glucose-6-phosphate dehydrogenase, endoplasmic reticulum (EC 1.1.1.47), encoded by H6PD. PMID 10349511, 12831846, 2156506.
- NADP+ + D-Glucose 6-phosphate ⇌ H+ + NADPH + 6-phospho-D-glucono-1,5-lactone in the endoplasmic reticulum. glucose 6-phosphate dehydrogenase, endoplasmic reticulum (EC 1.1.1.47), encoded by (H6PD) or (G6PD). PMID 10349511, 12831846, 2156506.
- H2O + 6-phospho-D-glucono-1,5-lactone → H+ + 6-Phospho-D-gluconate in the endoplasmic reticulum. 6-phosphogluconolactonase, endoplasmic reticulum (EC 3.1.1.31), encoded by H6PD. PMID 10349511, 12831846, 2156506. SMP Net reaction same as described in Lehringer 334 NCD
- NADP+ + 6-Phospho-D-gluconate → NADPH + CO2 + D-ribulose 5-phosphate(2-) in the endoplasmic reticulum. phosphogluconate dehydrogenase, endoplasmic reticulum (EC 1.1.1.44), encoded by PGD. PMID 2156506. SMP Note no proton generation by the the reaction NCD
- alpha-D-Ribose 5-phosphate ⇌ D-ribulose 5-phosphate(2-) in the endoplasmic reticulum. D-Ribose-5-phosphate ketol-isomerase Pentose phosphate pathway EC:5.3.1.6, encoded by RPIA. PMID 14690456, 14988808, 15234337, 2843500.
- NADP+ + D-Glucose 6-phosphate ⇌ H+ + NADPH + 6-phospho-D-glucono-1,5-lactone in the cytosol. glucose 6-phosphate dehydrogenase (EC 1.1.1.49), encoded by G6PD. JLR - a reversible reaction that is otherwise identical to ZWF
- H2O + 6-phospho-D-glucono-1,5-lactone → H+ + 6-Phospho-D-gluconate in the cytosol. 6-phosphogluconolactonase (EC 3.1.1.31), encoded by PGLS. SMP Net reaction same as described in Lehringer 334
- NADP+ + 6-Phospho-D-gluconate → NADPH + CO2 + D-ribulose 5-phosphate(2-) in the cytosol. phosphogluconate dehydrogenase (EC 1.1.1.44), encoded by PGD. PMID 8978909. SMP Note no proton generation by the the reaction
- alpha-D-Ribose 5-phosphate ⇌ D-ribulose 5-phosphate(2-) in the cytosol. ribose-5-phosphate isomerase (EC 5.3.1.6), encoded by RPIA.
- ATP + D-gluconate ⇌ ADP + H+ + 6-Phospho-D-gluconate in the cytosol. RE0124 (EC 2.3.1.57), no gene assigned. PMID 10978316. IT - fixed proton
- 3 NADP+ + 3 6-Phospho-D-gluconate → 3 NADPH + 3 CO2 + 3 D-ribulose 5-phosphate(2-) in the cytosol. phosphogluconate dehydrogenase (EC 1.1.1.44), encoded by PGD. PMID 4382012, 13575411. coefficient changed to 3
- 3 H2O + 3 6-phospho-D-glucono-1,5-lactone → 3 H+ + 3 6-Phospho-D-gluconate in the cytosol. 6-phosphogluconolactonase (EC 3.1.1.31), encoded by PGLS. PMID 4382012, 13575411. coefficient changed to 3
- NAD+ + L-gulonate ⇌ H+ + NADH + 3-dehydro-L-gulonate in the cytosol. L-gulonate 3-dehydrogenase (EC 1.1.1.45), no gene assigned. PMID 6821187.
- H+ + NADPH + D-glucuronate ⇌ NADP+ + L-gulonate in the endoplasmic reticulum. gulonate dehydrogenase, endoplasmic reticulum (EC 1.1.1.19), no gene assigned. PMID 9296457.
- alpha-D-Ribose 1-phosphate ⇌ alpha-D-Ribose 5-phosphate in the cytosol. phosphopentomutase (EC 5.4.2.7), encoded by (PGM1) or (PGM2).
- ATP + alpha-D-Ribose 5-phosphate ⇌ H+ + AMP + 5-Phospho-alpha-D-ribose 1-diphosphate in the cytosol. phosphoribosylpyrophosphate synthetase (EC 2.7.6.1), encoded by (PRPS1L1) or (PRPS1) or (PRPS1L1) or (PRPS2).
- ATP + D-ribose → ADP + H+ + alpha-D-Ribose 5-phosphate in the cytosol. ribokinase (EC 2.7.1.15), encoded by RBKS.
- ATP + D-ribulose → ADP + H+ + D-ribulose 5-phosphate(2-) in the cytosol. D-ribulokinase (EC 2.7.1.47), encoded by RBKS. PMID 15234337.
- H2O + UDP-D-glucuronate → 2 H+ + UMP + D-Glucuronate 1-phosphate in the cytosol. UDPglucuronate uridine-monophosphohydrolase, no gene assigned.
- H2O + D-Glucuronate 1-phosphate → phosphate + D-glucuronate in the cytosol. Glucuronate 1-phosphate phosphatase, no gene assigned.
- H2O + UDP-D-glucuronate → H+ + UDP + D-glucuronate in the cytosol. UDPglucuronate uridine-diphosphohydrolase (EC 2.4.1.17, 3.2.1), no gene assigned. PMID 9296457.
- H+ + NADH + D-ribose ⇌ NAD+ + D-ribitol in the cytosol. Ribitol:NAD+ 2-oxidoreductase Pentose and glucuronate interconversions EC:1.1.1.56 (EC 1.1.1.21), no gene assigned. PMID 15234337.
- 3 NADP+ + 3 D-Glucose 6-phosphate → 3 H+ + 3 NADPH + 3 6-phospho-D-glucono-1,5-lactone in the cytosol. glucose 6-phosphate dehydrogenase, encoded by G6PD. PMID 4382012, 13575411. found in rats. HMP shunt reactions are cytosolic. Irreversible reaction, coefficient changed to 3
- H2O + Glycylphenylalanine ⇌ Glycine + L-phenylalanine in the cytosol. hydrolysis of glycylphenylalanine (EC 3.4.11.2, 3.4.13), no gene assigned. most probable reaction. added during gap filling.

Genes: AKR1A1, AKR7A2, AKR1B1, RBKS, DERA, H6PD, G6PD, PGD, PGLS, PGM1, PGM2, PRPS1L1, PRPS1, PRPS2, RPE, RPIA, TALDO1, TKT, TKTL2, TKTL1, XYLB, DCXR